Organism: Homo sapiens

Ligands in cell-cell communication lists:
- CRP (C-reactive protein): listed by ConnectomeDB2025; PMID 33790888
- IGHG1 (Immunoglobulin heavy constant gamma 1): listed by ConnectomeDB2025; PMID 24701371
- PIK3CB (Phosphatidylinositol 4,5-bisphosphate 3-kinase catalytic subunit beta isoform): listed by NicheNet v1; predicted

Receptor: FCGR3A
Protein name: Low affinity immunoglobulin gamma Fc region receptor III-A